Text mining of the figure suggests these Homo sapiens genes: MYD88, IL1B, CGAS, CD8A

Caption: a | Stimulator of interferon genes (STING)-driven inflammation-associated cancer. Carcinogens such as 7,12-dimethylbenz[α]anthracene (DMBA) cause DNA damage, which can result in the leakage of DNA into the cytosol and the intrinsic chronic activation of the STING pathway. This event attracts phagocytes that engulf damaged cells. The self-DNA from engulfed cells can extrinsically activate STING in the phagocytes, which results in the production of more cytokines and growth factors that can activate tumour growth-promoting pathways as well as attract more immune cells to the region. b | STING and wound repair function. Carcinogens and inflammatory agents such as azoxymethane (AOM) and dextran sulfate sodium (DSS) also cause DNA damage that can result in the leakage of DNA into the cytosol and cause activation of the intrinsic STING pathway in intestinal cells. This event produces cytokines such as interleukin-1β (IL-1β) or IL-18 that enable wound repair to commence. Loss of STING prevents wound repair from occurring and may enable the infiltration and growth of genotoxic bacteria that trigger STING-independent inflammation and perhaps cancer (not shown). c | STING-dependent antitumour cytotoxic T lymphocyte (CTL) priming. Dying tumour cells are engulfed by antigen-presenting cells such as CD8α+ dendritic cells (DCs). DNA from the engulfed cell triggers STING-dependent cytokine production in the phagocyte, which facilitates cross-presentation and antitumour CTL responses. Agonists of STING have been shown to exert potent antitumour activity. CDN, cyclic dinucleotide; cGAS, cyclic GMP AMP synthase; IFN, interferon; TCR, T cell receptor.
Paper: STING: infection, inflammation and cancer. Glen N. Barber. Nat Rev Immunol. ;15(12):760-770. PMC5004891, F4
Pathway figure: STING: infection, inflammation and cancer
